RAP2A: innate immunity interactions
Curated in InnateDB. Organism: Homo sapiens.

- RAP2A interacts with ELAVL1 (physical association; RAP2A rna). anti bait coimmunoprecipitation, epithelial cell, cervical cancer cell line, PMID 19322201
- RAP2A physically interacts with RASIP1 (physical interaction). two hybrid, PMID 15031288